SAP30BP: pathway-derived functional interactions
Reactome functional interaction network. Organism: Homo sapiens.

- SAP30BP acts on [catalysis] H3-3A, H3C1, H3C15, H4C1.
- SAP30BP is functionally linked, without direction, to [same complex, shared input] BAZ2A, DNMT1, DNMT3B, HDAC1, HDAC2, SMARCA5.
- SAP30BP is functionally linked, without direction, to [same complex] ARID4B, SAP130, SAP18, SAP30, SAP30L, SIN3A, SUDS3.
- SAP30BP is functionally linked, without direction, to [shared input] TTF1.